Reaction: O2 + 2-Hydroxybutyrate <-> H2O2 + 2-Oxobutyrate (SABIO-RK)
MetaNetX Reaction: MNXR144469

Rattus norvegicus: (S)-2-hydroxy-acid oxidase (EC 1.1.3.15), Hao2 (Q07523). Source: Rat kidney L-alpha-hydroxy acid oxidase: isolation of enzyme with one flavine coenzyme per two subunits (PMID 1148170).
  2-Hydroxybutyrate + O2 => 2-Oxobutyrate + H2O2; tissue kidney; rate law Michaelis-Menten; pH 8.4, 25 °C; Km(2-Hydroxybutyrate) 0.014 M, Vmax 1.19e-05 mol s^-1 g^-1
  O2 + 2-Hydroxybutyrate => 2-Oxobutyrate + H2O2; tissue kidney; inhibited by L-Leucine; rate law Competitive inhibition; pH 8.4, 25 °C; Ki(L-Leucine) 0.023 M, Km(2-Hydroxybutyrate) 0.014 M, Vmax 1.19e-05 mol s^-1 g^-1
Rattus norvegicus: (S)-2-hydroxy-acid oxidase (EC 1.1.3.15), Hao2 (Q07523). Source: Rat kidney L-2-hydroxyacid oxidase. Structural and mechanistic comparison with flavocytochrome b2 from baker's yeast (PMID 3061453).
  O2 + 2-Hydroxybutyrate => H2O2 + 2-Oxobutyrate; tissue kidney; pH 7, 30 °C; Km(2-Hydroxybutyrate) 0.0006 ± 0.0001 M, Vmax 0.0002 ± 3.333e-05 katal g^-1
  O2 + 2-Hydroxybutyrate => H2O2 + 2-Oxobutyrate; tissue kidney; pH 7.5, 30 °C; Vmax 0.0004367 ± 1.5e-05 katal g^-1, Km(2-Hydroxybutyrate) 0.001 ± 0.0001 M